Organism: Mus musculus

Receptors in cell-cell communication lists:
1. Epha2 (Ephrin type-A receptor 2): listed by Yuzwa 2016

Ligand: EFNA7